acetyl-CoA carboxylase
EC 6.4.1.2
Class: Ligases > Forming carbon-carbon bonds > Ligases that form carbon-carbon bonds (only sub-subclass identified to date)
Systematic name: acetyl-CoA:hydrogencarbonate ligase (ADP-forming)
Also called: HFA1 (gene name); ACC1 (gene name); acetyl coenzyme A carboxylase; acetyl-CoA:carbon-dioxide ligase (ADP-forming)

Reaction:
* ATP + acetyl-CoA + hydrogencarbonate = ADP + phosphate + malonyl-CoA

Reactions in KEGG:
* ATP + Acetyl-CoA + HCO3- <=> ADP + Orthophosphate + Malonyl-CoA (R00742)

Substrates:
* ATP; acetyl-CoA; hydrogencarbonate

Products:
* ADP; phosphate; malonyl-CoA

Pathways:
* Fatty acid biosynthesis (map00061)
* Mycolic acid biosynthesis (map00074)
* Aflatoxin biosynthesis (map00254)
* Pyruvate metabolism (map00620)
* Propanoate metabolism (map00640)
* Carbon fixation pathways in prokaryotes (map00720)
* Metabolic pathways (map01100)
* Biosynthesis of secondary metabolites (map01110)
* Microbial metabolism in diverse environments (map01120)

Comment:
* This enzyme is a multi-domain polypeptide that catalyses three different activities - a biotin carboxyl-carrier protein (BCCP), a biotin carboxylase that catalyses the transfer of a carboxyl group from hydrogencarbonate to the biotin molecule carried by the carrier protein, and the transfer of the carboxyl group from biotin to acetyl-CoA, forming malonyl-CoA. In some organisms these activities are catalysed by separate enzymes (see EC 6.3.4.14, biotin carboxylase, and EC 2.1.3.15, acetyl-CoA carboxytransferase). The carboxylation of the carrier protein requires ATP, while the transfer of the carboxyl group to acetyl-CoA does not.

Orthologs:
* acetyl-CoA/propionyl-CoA carboxylase (K18604)
* acetyl-CoA/propionyl-CoA carboxylase (K01964)
* acetyl-CoA carboxylase / biotin carboxylase 2 (ACACB, K01946): human ACACB
* acetyl-CoA/propionyl-CoA carboxylase (K15036)
* acetyl-CoA/propionyl-CoA carboxylase carboxyl transferase subunit (accD6, K18472)
* acetyl-CoA/propionyl-CoA carboxylase carboxyl transferase subunit (pccB, K19312)
* acetyl-CoA/propionyl-CoA/long-chain acyl-CoA carboxylase, biotin carboxylase, biotin carboxyl carrier protein (bccA, pccA, K11263)
* acetyl-CoA carboxylase carboxyl transferase subunit beta (accD, K01963): Arabidopsis accD; E. coli accD
* acetyl-CoA carboxylase carboxyl transferase subunit alpha (accA, K01962): Arabidopsis CAC3; E. coli accA
* acetyl-CoA carboxylase / biotin carboxylase 1 (ACACA, K11262): human ACACA, ACACB; budding yeast HFA1, ACC1; Arabidopsis ACC1, ACC2
* acetyl-CoA/propionyl-CoA carboxylase, PccX subunit (pccX, K22568)
* acetyl-CoA carboxylase, biotin carboxylase subunit (accC, K01961): Arabidopsis CAC2; E. coli accC
* acetyl-CoA/propionyl-CoA carboxylase (K18603)

History:
* EC 6.4.1.2 created 1961, modified 2018

References:
* Wakil SJ. A malonic acid derivative as an intermediate in fatty acid synthesis. J Am Chem Soc 80:6465 (1958)
* HATCH MD and STUMPF PK. Fat metabolism in higher plants. XVI. Acetyl coenzyme A carboxylase and acyl coenzyme A-malonyl coenzyme A transcarboxylase from wheat germ. J Biol Chem 236:2879-85 (1961) PMID:13905314
* MATSUHASHI M et al. [ON THE BIOSYNTHESIS OF FATTY ACIDS. IV. ACETYL-COA CARBOXYLASE FROM YEAST.] Biochem Z 340:243-62 (1964) PMID:14317957
* MATSUHASHI M et al. [ON THE BIOSYNTHESIS OF FATTY ACIDS. V. ACETYL-COA CARBOXYLASE FROM RAT LIVER AND ITS ACTIVATION BY CITRIC ACID.] Biochem Z 340:263-89 (1964) PMID:14317958
* Vagelos P. Regulation of fatty acid biosynthesis. Curr Top Cell Regul 4:119-166 (1971)
* Trumble GE et al. Purification and characterization of rat skeletal muscle acetyl-CoA carboxylase. Eur J Biochem 231:192-8 (1995) PMID:7628470
* Cheng D et al. Expression, purification, and characterization of human and rat acetyl coenzyme A carboxylase (ACC) isozymes. Protein Expr Purif 51:11-21 (2007) PMID:16854592
* Kim KW et al. Expression, purification, and characterization of human acetyl-CoA carboxylase 2. Protein Expr Purif 53:16-23 (2007) PMID:17223360
